puuR regulon
Escherichia coli str. K-12 substr. MG1655, Abasy Atlas

Regulator gene: b1299, DNA-binding transcriptional repressor PuuR

Repressed targets (8):
- puuB (b1301), γ-glutamylputrescine oxidase: strong evidence
- puuC (b1300), γ-glutamyl-γ-aminobutyraldehyde dehydrogenase: strong evidence
- puuA (b1297), glutamate-putrescine ligase: strong evidence
- puuD (b1298), γ-glutamyl-γ-aminobutyrate hydrolase: strong evidence
- puuE (b1302), 4-aminobutyrate aminotransferase: strong evidence
- ymjE, protein YmjE: strong evidence
- puuR (b1299), PuuR DNA-binding transcriptional repressor: strong evidence
- puuP (b1296), putrescine:H+ symporter PuuP: strong evidence
